D-Ornithine (cpd00404) in ModelSEED biochemistry

formula C5H13N2O2, charge 1, mass 133.0; SMILES [NH3+]CCC[C@@H]([NH3+])C(=O)[O-]; InChIKey AHLPHDHHMVZTML-SCSAIBSYSA-O

Synonyms: (2R)-2,5-diammoniopentanoate; (2R)-2,5-diazaniumylpentanoate; D-ornithinium cation

KEGG C00515; MetaCyc CPD-217; ChEBI 57668; BiGG orn__D

Formed in:
- Ornithine <=> D-Ornithine (rxn00472, EC 5.1.1.10, 5.1.1.12)
- H2O + D-Arginine => Urea + D-Ornithine (rxn01779, EC 3.5.3.10)
- D-Serine + D-Arginine => D-Ornithine + D-Lombricine (rxn15372)
Consumed in:
- H2O + O2 + D-Ornithine => NH3 + H2O2 + 2-Oxo-5-aminovalerate (rxn01778, EC 1.4.3.3)
- D-Ornithine <=> 2,4-Diaminopentanoate (rxn01780, EC 5.4.3.5)
- D-Ornithine + 2-Oxo acid <=> 2-Oxo-5-aminovalerate + D-Amino acid (rxn06168, EC 2.6.1.21)
- D-Ornithine <=> Bacitracin (rxn06169)
- 2-Oxoglutarate + D-Ornithine <=> L-Glutamate + 2-Oxo-5-aminovalerate (rxn15394, EC 2.6.1.8)
- ATP + L-Lysine + D-Ornithine <=> ADP + Phosphate + H+ + D-ornithyl-Nepsilon-L-lysine (rxn23369)
- ATP + Citrate + D-Ornithine <=> PPi + AMP + H+ + 3-[(2-aminopentan-5-oylcarbamoyl)methyl]-3-hydroxybutanoate (rxn42510, EC 6.3.2.ae)
- H+ + D-Ornithine => CO2 + Putrescine (rxn54599)